streptozotocin biosynthesis

Organisms with evidence: not recorded in this copy
Source: MetaCyc
The source copy stores no step order; order and directions below are inferred from shared metabolites.

Identifier: PWY-8298
Pathway class: Antibiotic Biosynthesis
Expected taxonomic range: Bacteria

Reaction steps:
1. S-adenosyl-L-methionine + L-arginine => S-adenosyl-L-homocysteine + L-NG-methylarginine + H+ (EC 2.1.1.381; RXN-22539)
   enzyme: arginine Nomega-methyltransferase, gene not recorded
2. L-NG-methylarginine + 3 oxygen + 2 NADH + H+ => Ndelta-hydroxy-Nomega-methyl-Nomega'-nitroso-L-citrulline + 2 NAD+ + 3 H2O (EC 1.14.13.250; RXN-22538)
   enzyme: nitrosourea synthase, gene not recorded
3. Ndelta-hydroxy-Nomega-methyl-Nomega'-nitroso-L-citrulline + α-D-glucosamine + an oxidized unknown electron carrier => streptozotocin + L-glutamine + a reduced unknown electron carrier + H+ (RXN-22540)
   no enzyme is linked to this step in the database
